A KEGG ortholog group

[Pathways]
Lysosome (map04142)
Apoptosis (map04210)

[Functional classification]
KEGG Orthology (KO) > Brite Hierarchies > Protein families: metabolism > Peptidases and inhibitors
Peptidases and inhibitors > Cysteine peptidases > Family C1: papain family

This ortholog is cathepsin W.
KEGG ortholog K08569
Symbol: CTSW
EC: 3.4.22.-

[Genes in model organisms]
Homo sapiens (human): CTSW
Mus musculus (house mouse): Ctsw
Rattus norvegicus (rat): Ctsw

[References]
Linnevers C et al. Human cathepsin W, a putative cysteine protease predominantly expressed in CD8+ T-lymphocytes. FEBS Lett 405:253-9 (1997) PMID:9108299
Ondr JK and Pham CT. Characterization of murine cathepsin W and its role in cell-mediated cytotoxicity. J Biol Chem 279:27525-33 (2004) doi:10.1074/jbc.M400304200
